Reaction: H(+) + O2 + NADPH + N-methyl-N-[(2S)-1-phenylpropan-2-yl]hydroxylamine = NADP(+) + (Z)-methyl(oxido)(1-phenylpropan-2-ylidene)azanium + 2 H2O
Mass and charge balanced.
Compounds:
- H(+) (MNXM1; mnx:PROTON), H, charge 1, SMILES [H+]
- O2 (MNXM735438; chebi:15379), O2, charge 0, SMILES O=O
- NADPH (MNXM738702; chebi:57783), C21H26N7O17P3, charge -4, SMILES NC(=O)C1=CN([C@@H]2O[C@H](COP(=O)([O-])OP(=O)([O-])OC[C@H]3O[C@@H](N4C=NC5=C4N=CN=C5N)[C@H](OP(=O)([O-])[O-])[C@@H]3O)[C@@H](O)[C@H]2O)C=CC1
- N-methyl-N-[(2S)-1-phenylpropan-2-yl]hydroxylamine (MNXM818880; metacycM:CPD-20961), C10H15NO, charge 0, SMILES C[C@@H](CC1=CC=CC=C1)N(C)O
- NADP(+) (MNXM5; chebi:58349), C21H25N7O17P3, charge -3, SMILES NC(=O)C1=CC=C[N+]([C@@H]2O[C@H](COP(=O)([O-])OP(=O)([O-])OC[C@H]3O[C@@H](N4C=NC5=C4N=CN=C5N)[C@H](OP(=O)([O-])[O-])[C@@H]3O)[C@@H](O)[C@H]2O)=C1
- (Z)-methyl(oxido)(1-phenylpropan-2-ylidene)azanium (MNXM818881; metacycM:CPD-20962), C10H13NO, charge 0, SMILES C/C(CC1=CC=CC=C1)=[N+](\C)[O-]
- H2O (WATER; mnx:WATER), H2O, charge 0, SMILES [H]O[H]

The same reaction in each source database:
- MetaCyc: N-methyl-N-[(2S)-1-phenylpropan-2-yl]hydroxylamine + dioxygen + NADPH + H+ => (Z)-methyl(oxido)(1-phenylpropan-2-ylidene)azanium + 2 H2O + NADP+
- ModelSEED: NADPH + O2 + H+ + N-methyl-N-[(2S)-1-phenylpropan-2-yl]hydroxylamine = 2 H2O + NADP + (Z)-methyl(oxido)(1-phenylpropan-2-ylidene)azanium

Names: flavin-containing monooxygenase
EC numbers: 1.14.13.8 (flavin-containing monooxygenase)
Source identifiers: MetaCyc RXN-19394, ModelSEED rxn43636
MetaNetX MNXR185281
